# FUT2 Se allele
KEGG variant 2524v1, Homo sapiens
Type: 
Gene: FUT2  fucosyltransferase 2 (H blood group)

Variations
* polymorphism; OmimVar: 182100

Networks
* Blood group carbohydrate antigen biosynthesis (nt06035)

References
* Kelly RJ et al. Sequence and expression of a candidate for the human Secretor blood group alpha(1,2)fucosyltransferase gene (FUT2). Homozygosity for an enzyme-inactivating nonsense mutation commonly correlates with the non-secretor phenotype. J Biol Chem 270:4640-9 (1995) PMID:7876235
